MNXR181363: alcohol dehydrogenase [NAD(P)+]

Reaction: (2E)-geranial (MNXM1368412) + H(+) (MNXM1) + NADPH (MNXM738702) = (-)-borneol (MNXM1371485) + NADP(+) (MNXM5)
Mass and charge balanced.
EC numbers: 1.1.1.71 (alcohol dehydrogenase [NAD(P)(+)])

The same reaction in each source database:
- ModelSEED rxn36028 (alcohol dehydrogenase [NAD(P)+]; ALCOHOL-DEHYDROGENASE-NADP+-RXN.c.metaexp.CPD-1908_GERANIAL_NADP_NADPH; alcohol dehydrogenase [NAD(P)]; alcohol:NAD(P)+ oxidoreductase; aldehyde reductase (NADPH/NADH); retinal reductase): NADP + (-)-Borneol = NADPH + H+ + Geranial
